# salicylate---CoA ligase
KEGG ortholog K24408
Symbol: sagA
EC: 6.2.1.65

Functional classification:
  KEGG Orthology (KO) > Not Included in Pathway or Brite > Unclassified: metabolism > Enzymes with EC numbers
  Enzymes > 6. Ligases > 6.2  Forming carbon-sulfur bonds > 6.2.1  Acid-thiol ligases > 6.2.1.65  salicylate---CoA ligase

Cross-references:
  COG: COG1021

References:
  Ishiyama D et al. Novel pathway of salicylate degradation by Streptomyces sp. strain WA46. Appl Environ Microbiol 70:1297-306 (2004) doi:10.1128/AEM.70.3.1297-1306.2004
